Curated chemical-gene interactions, Comparative Toxicogenomics Database
Organism: organism not stated

The compound results in increased expression of:
- CCL2, CCL3, CCL4, CXCL8 (PMID 19439372)

The compound results in increased activity of protein:
- NLRP3 (PMID 19439372)

Interactions in context:
- [the compound results in increased activity of NLRP3 protein] which results in increased activity of CASP1 protein (PMID 19439372)
- the compound inhibits the reaction [TNF protein results in increased secretion of CXCL10 protein] (PMID 17404311)
- MYD88 protein affects the reaction [the compound inhibits the reaction [TNF protein results in increased secretion of CXCL10 protein]] (PMID 17404311)
- [the compound results in increased activity of NLRP3 protein] which results in increased expression of IL18 (PMID 19439372)
- [the compound results in increased activity of NLRP3 protein] which results in increased expression of IL1B (PMID 19439372)
- [TNF protein co-treated with the compound] results in increased secretion of IL1B protein modified form (PMID 17404311)
- MYD88 protein affects the reaction [[TNF protein co-treated with the compound] results in increased secretion of IL6 protein] (PMID 17404311)
- [TNF protein co-treated with the compound] results in increased secretion of IL6 protein (PMID 17404311)

Compound: Alum Compounds (MeSH D000534)
